L-homocysteine biosynthesis in Xanthomonas euvesicatoria pv. vesicatoria (strain 85-10) (Xanthomonas campestris pv. vesicatoria)

Class: Amino-acid biosynthesis

Sub-pathway: L-homocysteine from S-adenosyl-L-homocysteine
Step 1 of 1: Adenosylhomocysteinase, gene ahcY (XCV0856), UniProt Q3BXC6, EC 3.13.2.1
  S-adenosyl-L-homocysteine + H2O = L-homocysteine + adenosine [RHEA:21708]
  Cofactors: NAD(+)
  Location: Cytoplasm
  Evidence for the pathway: by sequence model
